MNXR165541: ATP:N-acetyl-D-galactosamine 1-phosphotransferase

Reaction: N-acetyl-alpha-D-galactosamine 1-phosphate + H(+) + ADP = N-acetyl-alpha-D-galactosamine + ATP
Mass and charge balanced.
EC numbers: 2.7.1.157 (N-acetylgalactosamine kinase)

The same reaction in each source database:
- Rhea 12617: N-acetyl-alpha-D-galactosamine + ATP = N-acetyl-alpha-D-galactosamine 1-phosphate + ADP + H(+)
- ModelSEED rxn39925 (ATP:N-acetyl-D-galactosamine 1-phosphotransferase): ATP + N-Acetyl-D-chondrosamine = ADP + H+ + N-Acetyl-D-galactosamine 1-phosphate
